Organism: Escherichia coli (strain SMS-3-5 / SECEC)

Sub-pathway: D-glycerate from galactarate
Step 2 of 3: 5-keto-4-deoxy-D-glucarate aldolase, gene garL (EcSMS35_3421), UniProt B1LFM7, EC 4.1.2.20
  5-dehydro-4-deoxy-D-glucarate = 2-hydroxy-3-oxopropanoate + pyruvate [RHEA:27726]
  2-dehydro-3-deoxy-D-glucarate = 2-hydroxy-3-oxopropanoate + pyruvate [RHEA:10268]
  Cofactors: Mg(2+)
  Function: Catalyzes the reversible retro-aldol cleavage of both 5-keto-4-deoxy-D-glucarate and 2-keto-3-deoxy-D-glucarate to pyruvate and tartronic semialdehyde.
  Evidence for the pathway: by sequence model

Pathway: galactarate degradation (carbohydrate acid metabolism) in Escherichia coli (strain SMS-3-5 / SECEC).
